A biochemical reaction

[Equation]
ATP + 3-Oxoisoapionate <=> ADP + 3-Oxoisoapionate 4-phosphate

[Compounds]
* ATP (C00002, C10H16N5O13P3)
* ADP (C00008, C10H15N5O10P2)
* 3-Oxoisoapionate (C22220, C5H8O6)
* 3-Oxoisoapionate 4-phosphate (C22278, C5H9O9P)

Name of this reaction: ATP:3-oxoisoapionate 4-phosphotransferase
KEGG reaction R12616

[Enzymes]
* 3-oxoisoapionate kinase (EC 2.7.1.231)
